# Vibrioferrin
KEGG compound C23089

[Pathways]
  Biosynthesis of various siderophores (map00975)
  Metabolic pathways (map01100)
  Biosynthesis of secondary metabolites (map01110)
